EGR2 (early growth response 2)
Homo sapiens, CollecTRI2

Regulator class: DNA-binding transcription factor
Content: signed links from curated resources and from text mining of abstracts (ExTRI2); counts in brackets are statements of an increase or a decrease

Activated targets (101):
- ACVR1 (activin A receptor type 1): ExTRI2; PMID 24047559
- ANG (angiogenin): ExTRI2; PMID 26743170
- ATG101 (autophagy related 101): ExTRI2; PMID 35592424
- BAK1 (BCL2 antagonist/killer 1): ExTRI2 (2 up, 0 down); PMID 12687019
- BAX (BCL2 associated X, apoptosis regulator): ExTRI2; PMID 33973090
- BCL2 (BCL2 apoptosis regulator): ExTRI2 (3 up, 0 down); PMID 19017967, 24711453
- BCL2L11 (BCL2 like 11): ExTRI2; PMID 21897363, 18198176
- BDNF (brain derived neurotrophic factor): ExTRI2; PMID 35577909
- BGLAP (bone gamma-carboxyglutamate protein): ExTRI2 (2 up, 0 down); PMID 15751078
- BNIP3L (BCL2 interacting protein 3 like): ExTRI2 (2 up, 0 down); PMID 12687019
- BSG (basigin (Ok blood group)): ExTRI2 (2 up, 0 down); PMID 22186301, 11814679
- CAT (catalase): ExTRI2; PMID 1906159
- CBL (Cbl proto-oncogene): ExTRI2, GEREDB (2 up, 0 down); PMID 18198176
- CBLB (Cbl proto-oncogene B): ExTRI2 (2 up, 0 down); PMID 19592273, 29513566
- CCL1 (C-C motif chemokine ligand 1): CytReg (2 up, 0 down); PMID 23548837
- CCL22 (C-C motif chemokine ligand 22): ExTRI2; PMID 19350554
- CCND3 (cyclin D3): ExTRI2; PMID 29781132
- CD274 (CD274 molecule): ExTRI2 (3 up, 0 down); PMID 29728568
- CDK4 (cyclin dependent kinase 4): ExTRI2; PMID 29781132
- CDK6 (cyclin dependent kinase 6): ExTRI2; PMID 29781132
- CDKN1A (cyclin dependent kinase inhibitor 1A): ExTRI2, NTNU Curated (5 up, 0 down); PMID 16708405, 18779345, 21897363
- CDKN2A (cyclin dependent kinase inhibitor 2A): ExTRI2, HTRI (2 up, 0 down); PMID 19340300, 33547862
- CEBPB (CCAAT enhancer binding protein beta): ExTRI2, SIGNOR, NTNU Curated (7 up, 1 down); PMID 16054051, 18396140, 25535333, 36002233, 30443252
- CNN1 (calponin 1): ExTRI2; PMID 23751188
- COL1A1 (collagen type I alpha 1 chain): ExTRI2 (6 up, 1 down); PMID 25344368, 21173153, 37874337, 28624207
- COL1A2 (collagen type I alpha 2 chain): ExTRI2; PMID 25344368, 26711547
- CYP19A1 (cytochrome P450 family 19 subfamily A member 1): ExTRI2 (3 up, 0 down); PMID 23338760, 23485457
- DCTN6 (dynactin subunit 6): ExTRI2 (2 up, 0 down); PMID 16872830, 16708405
- DGKA (diacylglycerol kinase alpha): ExTRI2; PMID 23129747
- DIO3 (iodothyronine deiodinase 3): ExTRI2 (2 up, 0 down); PMID 38153351
- DLK1 (delta like non-canonical Notch ligand 1): ExTRI2 (2 up, 0 down); PMID 38153351
- DPT (dermatopontin): ExTRI2 (2 up, 0 down); PMID 21703609
- EPHA4 (EPH receptor A4): ExTRI2, GEREDB, NTNU Curated (3 up, 0 down); PMID 9425139, 24574009
- ERBB2 (erb-b2 receptor tyrosine kinase 2): ExTRI2; PMID 17938205
- FASLG (Fas ligand): ExTRI2, TRRUST, TFactS, GEREDB, DoRothEA_A (8 up, 3 down); PMID 19651900, 9915863, 11397794, 10755616, 15173177, 10556800
- FGF2 (fibroblast growth factor 2): ExTRI2, GEREDB; PMID 9774344, 19706684
- FOS (Fos proto-oncogene, AP-1 transcription factor subunit): ExTRI2; PMID 12784042
- GJB1 (gap junction protein beta 1): ExTRI2, TRRUST, TFactS, NTNU Curated (3 up, 1 down); PMID 11493034, 11734543, 12609493, 15470753, 16494873
- HOXA2 (homeobox A2): ExTRI2, TFactS, GEREDB (4 up, 0 down); PMID 9256343, 17897445, 8625806, 11923201, 11336508, 12027433
- HOXA3 (homeobox A3): ExTRI2; PMID 11823429
- HOXB2 (homeobox B2): ExTRI2, GEREDB (6 up, 0 down); PMID 9256343, 8625806, 8895582, 8019912, 11923201, 8093858, 7916256, 11336508
- HOXB3 (homeobox B3): ExTRI2, TFactS, GEREDB (5 up, 0 down); PMID 11923201, 11823429, 9256343, 11044623
- ID2 (inhibitor of DNA binding 2): ExTRI2 (4 up, 0 down); PMID 22842221, 18456662, 28130449
- IDO1 (indoleamine 2,3-dioxygenase 1): ExTRI2, TRRUST; PMID 24007274
- IDS (iduronate 2-sulfatase): ExTRI2; PMID 22842221
- IGF2 (insulin like growth factor 2): ExTRI2, HTRI, TRRUST, GEREDB, DoRothEA_A (2 up, 0 down); PMID 9610618, 14699164, 34326314
- IGFBP5 (insulin like growth factor binding protein 5): ExTRI2; PMID 16875803
- IL10 (interleukin 10): ExTRI2 (6 up, 0 down); PMID 32767860, 23349024, 23504674, 24835133
- IL13 (interleukin 13): ExTRI2; PMID 33188077
- IL2RB (interleukin 2 receptor subunit beta): ExTRI2; PMID 22306690, 28723564
- IL4 (interleukin 4): CytReg; PMID 19915002
- LAG3 (lymphocyte activating 3): ExTRI2 (4 up, 1 down); PMID 37857190, 23349024, 23445731, 28115575, 29535721
- LIF (LIF interleukin 6 family cytokine): ExTRI2, TRRUST, CytReg (3 up, 0 down); PMID 24007274
- LTBP3 (latent transforming growth factor beta binding protein 3): ExTRI2; PMID 27911796
- MAG (myelin associated glycoprotein): ExTRI2, TFactS; PMID 16923174, 18650334, 18634568, 17325040
- MAP2K4 (mitogen-activated protein kinase kinase 4): ExTRI2; PMID 9256343
- MAPK8IP1 (mitogen-activated protein kinase 8 interacting protein 1): ExTRI2, NTNU Curated (2 up, 0 down); PMID 14757751
- MBP (myelin basic protein): ExTRI2, TFactS (3 up, 0 down); PMID 23874858, 18650334, 16923174, 18634568
- MCL1 (MCL1 apoptosis regulator, BCL2 family member): ExTRI2 (2 up, 0 down); PMID 18198176, 28130449
- MECP2 (methyl-CpG binding protein 2): ExTRI2; PMID 19000991
- MIR455 (microRNA 455): ExTRI2; PMID 35029277
- MMP2 (matrix metallopeptidase 2): ExTRI2 (2 up, 0 down); PMID 29781132, 37874337
- MMP9 (matrix metallopeptidase 9): ExTRI2; PMID 37874337
- MPZ (myelin protein zero): ExTRI2, TRRUST, TFactS, GEREDB (11 up, 0 down); PMID 21179557, 18634568, 23874858, 19487693, 16373334, 18650334, 17325040, 29661920
- NAB1 (NGFI-A binding protein 1): ExTRI2 (2 up, 0 down); PMID 18096076
- NAB2 (NGFI-A binding protein 2): ExTRI2, TFactS, SIGNOR, GEREDB, NTNU Curated (13 up, 5 down); PMID 20506119, 18203138, 18096076, 31398266
- NCMAP (non-compact myelin associated protein): ExTRI2; PMID 18650334
- NDRG1 (N-myc downstream regulated 1): ExTRI2; PMID 26507712
- NOS3 (nitric oxide synthase 3): ExTRI2; PMID 31684048
- PGR (progesterone receptor): ExTRI2; PMID 29781132
- PHOX2B (paired like homeobox 2B): ExTRI2; PMID 19578380
- PMP22 (peripheral myelin protein 22): ExTRI2, NTNU Curated (6 up, 0 down); PMID 21411665, 31852952, 18650334, 22180461, 27288457
- PPARG (peroxisome proliferator activated receptor gamma): ExTRI2; PMID 30443252
- PRDM1 (PR/SET domain 1): ExTRI2; PMID 23349024
- PRL (prolactin): ExTRI2 (2 up, 0 down); PMID 29781132
- PRX (periaxin): ExTRI2 (4 up, 2 down); PMID 12799134, 14757751, 18634568, 16872830
- PTEN (phosphatase and tensin homolog): ExTRI2; PMID 33973090
- PTGES (prostaglandin E synthase): ExTRI2; PMID 29781132
- PTGS2 (prostaglandin-endoperoxide synthase 2): ExTRI2, TRRUST (3 up, 0 down); PMID 24007274, 29781132
- RAB37 (RAB37, member RAS oncogene family): ExTRI2; PMID 33061809
- RUNX1 (RUNX family transcription factor 1): ExTRI2; PMID 28723564
- S1PR3 (sphingosine-1-phosphate receptor 3): ExTRI2; PMID 34326314
- SDHC (succinate dehydrogenase complex subunit C): ExTRI2; PMID 19487693
- SERPINA4 (serpin family A member 4): ExTRI2 (2 up, 0 down); PMID 23485457
- SIRT6 (sirtuin 6): ExTRI2 (4 up, 0 down); PMID 36208355
- SOCS1 (suppressor of cytokine signaling 1): ExTRI2, NTNU Curated (6 up, 3 down); PMID 19877014, 26941017, 28842216, 31882519, 23716134, 23021953
- SOCS3 (suppressor of cytokine signaling 3): ExTRI2 (5 up, 1 down); PMID 37874337, 32767860, 36811100, 23021953, 33739574
- SOX4 (SRY-box transcription factor 4): ExTRI2 (2 up, 0 down); PMID 36987665
- SPP1 (secreted phosphoprotein 1): ExTRI2 (2 up, 0 down); PMID 25401279
- SRF (serum response factor): ExTRI2; PMID 12784042
- STIM1 (stromal interaction molecule 1): ExTRI2; PMID 27528628
- TAGLN (transgelin): ExTRI2, NTNU Curated (2 up, 0 down); PMID 23751188
- TBX21 (T-box transcription factor 21): ExTRI2 (2 up, 0 down); PMID 25368162, 28723564
- TGFB1 (transforming growth factor beta 1): ExTRI2 (2 up, 0 down); PMID 33011290
- TGFB3 (transforming growth factor beta 3): ExTRI2 (4 up, 0 down); PMID 29535721, 27911796, 25695838
- TIMP1 (TIMP metallopeptidase inhibitor 1): ExTRI2; PMID 35513123
- TNF (tumor necrosis factor): ExTRI2; PMID 23307302
- TNFRSF9 (TNF receptor superfamily member 9): ExTRI2; PMID 28115575
- TP53 (tumor protein p53): ExTRI2; PMID 29781132
- VEGFA (vascular endothelial growth factor A): ExTRI2; PMID 29781132, 37215144
- ZBTB16 (zinc finger and BTB domain containing 16): ExTRI2 (7 up, 0 down); PMID 30012846, 22306690, 23402834, 28723564, 23355739, 26519537

Repressed targets (39):
- POU3F1 (POU class 3 homeobox 1): ExTRI2 (0 up, 3 down); PMID 10068633, 16136673
- CXCL2 (C-X-C motif chemokine ligand 2): ExTRI2; PMID 19350554
- ID3 (inhibitor of DNA binding 3): ExTRI2; PMID 28487311
- BHLHE40 (basic helix-loop-helix family member e40): ExTRI2; PMID 28487311
- CCND1 (cyclin D1): ExTRI2 (1 up, 1 down); PMID 16872830, 29781132
- CD86 (CD86 molecule): ExTRI2 (0 up, 2 down); PMID 30443252, 37813864
- STAT1 (signal transducer and activator of transcription 1): ExTRI2; PMID 23021953
- NFATC1 (nuclear factor of activated T cells 1): ExTRI2; PMID 22842221
- PAX5 (paired box 5): ExTRI2; PMID 21533228
- IL1A (interleukin 1 alpha): ExTRI2; PMID 32767860
- HOXB1 (homeobox B1): ExTRI2 (0 up, 2 down); PMID 16675951
- MIR17HG (miR-17-92a-1 cluster host gene): ExTRI2 (0 up, 2 down); PMID 21897363
- COL3A1 (collagen type III alpha 1 chain): ExTRI2 (3 up, 1 down); PMID 37874337, 25344368
- MYC (MYC proto-oncogene, bHLH transcription factor): ExTRI2 (1 up, 1 down); PMID 21703609, 28487311, 12784042
- ELN (elastin): ExTRI2; PMID 37874337
- NOTCH1 (notch receptor 1): ExTRI2 (1 up, 1 down); PMID 25368162, 21533228
- IL6 (interleukin 6): ExTRI2, TRRUST, CytReg (1 up, 3 down); PMID 24007274, 32767860
- ID4 (inhibitor of DNA binding 4): ExTRI2; PMID 18456662, 19957534
- IL3 (interleukin 3): ExTRI2, CytReg, GEREDB (2 up, 1 down); PMID 8035792
- FST (follistatin): ExTRI2; PMID 9256343
- EGR1 (early growth response 1): ExTRI2, GEREDB (0 up, 2 down); PMID 18203138
- IL7R (interleukin 7 receptor): ExTRI2 (1 up, 1 down); PMID 19877014
- GFI1 (growth factor independent 1 transcriptional repressor): SIGNOR (0 up, 3 down); PMID 16923394
- IL17A (interleukin 17A): ExTRI2, NTNU Curated (2 up, 1 down); PMID 23203924, 26718337, 35784356, 24835133, 23349024
- RORC (RAR related orphan receptor C): ExTRI2; PMID 28487311
- IFNG (interferon gamma): ExTRI2 (3 up, 1 down); PMID 32646370, 23349024, 18209054
- TNFSF11 (TNF superfamily member 11): ExTRI2, CytReg (1 up, 2 down); PMID 23548837, 17371958
- SCD5 (stearoyl-CoA desaturase 5): TRRUST, NTNU Curated; PMID 22510410
- BCL6 (BCL6 transcription repressor): ExTRI2; PMID 28487311, 25979336
- CSF1R (colony stimulating factor 1 receptor): ExTRI2; PMID 20716776
- PCNA (proliferating cell nuclear antigen): ExTRI2 (0 up, 2 down); PMID 37874337, 21703609
- CYP26B1 (cytochrome P450 family 26 subfamily B member 1): ExTRI2; PMID 29731343
- CYP26C1 (cytochrome P450 family 26 subfamily C member 1): ExTRI2; PMID 29731343
- IRS1 (insulin receptor substrate 1): ExTRI2; PMID 28842216
- STAT3 (signal transducer and activator of transcription 3): ExTRI2; PMID 23021953
- ZEB2 (zinc finger E-box binding homeobox 2): ExTRI2; PMID 28487311
- IRS2 (insulin receptor substrate 2): ExTRI2; PMID 28842216
- RORA (RAR related orphan receptor A): ExTRI2; PMID 28487311
- JUN (Jun proto-oncogene, AP-1 transcription factor subunit): ExTRI2; PMID 18601657

Targets with no sign in the literature, given a positive sign by the database's default rules (29):
- ALDOC (aldolase, fructose-bisphosphate C): TFactS
- BATF (basic leucine zipper ATF-like transcription factor): ExTRI2; PMID 24058814
- CISH (cytokine inducible SH2 containing protein): ExTRI2; PMID 24058814
- CTSL (cathepsin L): TFactS
- CYP11A1 (cytochrome P450 family 11 subfamily A member 1): ExTRI2; PMID 19221003
- DDX20 (DEAD-box helicase 20): TFactS
- DHH (desert hedgehog signaling molecule): TFactS, GEREDB; PMID 16923174
- FAS (Fas cell surface death receptor): TFactS
- GJB3 (gap junction protein beta 3): ExTRI2, GEREDB; PMID 11921342
- HOXA4 (homeobox A4): ExTRI2; PMID 1969796
- IFNL2 (interferon lambda 2): ExTRI2; PMID 26718337
- IL22 (interleukin 22): ExTRI2; PMID 26718337
- ITGAV (integrin subunit alpha V): ExTRI2; PMID 35927660
- LTA (lymphotoxin alpha): ExTRI2; PMID 26718337
- MAPK8 (mitogen-activated protein kinase 8): ExTRI2; PMID 14757751
- MITF (melanocyte inducing transcription factor): ExTRI2; PMID 16494873
- MRGPRF (MAS related GPR family member F): ExTRI2; PMID 20861250
- MYB (MYB proto-oncogene, transcription factor): ExTRI2; PMID 28487311
- PMP2 (peripheral myelin protein 2): ExTRI2; PMID 30506895
- PRSS56 (serine protease 56): ExTRI2; PMID 28611210
- RRAD (RRAD, Ras related glycolysis inhibitor and calcium channel regulator): ExTRI2; PMID 18456662
- SERPINE2 (serpin family E member 2): ExTRI2, NTNU Curated; PMID 8268720, 9025067
- SOX10 (SRY-box transcription factor 10): ExTRI2; PMID 17478888
- SOX2 (SRY-box transcription factor 2): ExTRI2; PMID 35720265
- SPINT1 (serine peptidase inhibitor, Kunitz type 1): TFactS
- STAR (steroidogenic acute regulatory protein): ExTRI2; PMID 19221003
- TAC1 (tachykinin precursor 1): ExTRI2; PMID 28073937
- THRA (thyroid hormone receptor alpha): ExTRI2; PMID 8466521
- XRCC1 (X-ray repair cross complementing 1): ExTRI2; PMID 29156789
